(R)-3-Hydroxydecanoyl-[acyl-carrier protein] (cpd11482) in ModelSEED biochemistry

formula C21H40N2O9PRS, charge -2, mass 527.0; SMILES *[NH2+][C@@H](COP(=O)([O-])OCC(C)(C)[C@@H](O)C(=O)NCCC(=O)NCCSC(=O)C[C@H](O)CCCCCCC)C(*)=O

Synonyms: (3R)-3-Hydroxydecanoyl-[acyl-carrier protein]; Beta-hydroxydecanoyl-ACPs; O-(S-3R-hydroxydecanoylpantetheine-4'-phosphoryl)-L-serine residue; O-(S-3R-hydroxydecanoylpantetheine-4'-phosphoryl)-L-serine(1-) residue; a (3R)-3-hydroxydecanoyl-[acp]; a beta-hydroxydecanoyl-[acp]; an (R)-3-hydroxydecanoyl-[acp]; an (R)-3-hydroxydecanoyl-[acyl-carrier protein]

KEGG C04619; MetaCyc Beta-hydroxydecanoyl-ACPs; ChEBI 78466; BiGG 3hdecACP

Consumed in:
- (R)-3-Hydroxydecanoyl-[acyl-carrier protein] <=> H2O + H+ + (2E)-Decenoyl-[acp] (rxn05333, EC 2.3.1.85, 2.3.1.86)
- NADP + (R)-3-Hydroxydecanoyl-[acyl-carrier protein] <=> NADPH + H+ + 3-oxodecanoyl-acp (rxn05338, EC 1.1.1.100, 2.3.1.85)
- (R)-3-Hydroxydecanoyl-[acyl-carrier protein] <=> H2O + H+ + cis-3-Decenoyl-[acyl-carrier protein] (rxn06688, EC 4.2.1.60)
- CoA + (R)-3-Hydroxydecanoyl-[acyl-carrier protein] <=> ACP + (R)-Hydroxydecanoyl-CoA (rxn12752)
- UDP-N-acetylglucosamine + (R)-3-Hydroxydecanoyl-[acyl-carrier protein] <=> ACP + UDP-3-O-(3OH-C10:0)-N-acetylglucosamine (rxn13882)
- CoA + (R)-3-Hydroxydecanoyl-[acyl-carrier protein] <=> (S)-Hydroxydecanoyl-CoA + ACP (rxn13902)
- (R)-3-Hydroxydecanoyl-[acyl-carrier protein] <=> H2O + Trans-D2-decenoyl-ACPs (rxn19686, EC 4.2.1.60)
- CoA + (R)-3-Hydroxydecanoyl-[acyl-carrier protein] <=> ACP + (R)-3-hydroxydecanoyl-CoA (rxn22146, EC 2.4.1.-)
- UDP-N-acetylglucosamine + (R)-3-Hydroxydecanoyl-[acyl-carrier protein] <=> ACP + UDP-3-O-[(3R)-3-hydroxydecanoyl]-N-acetyl-alpha-D-glucosamine (rxn57818)